GFAP: pathway-derived functional interactions
Reactome functional interaction network. Organism: Homo sapiens.

- GFAP acts on [activation] PRNP.
- GFAP is acted on by [expression control] NFIC, TFAP2A.
- GFAP is functionally linked, without direction, to [same complex, shared input] EEF1A1, HSPA8.